Reaction: Benzo[a]pyrene-11,12-epoxide + H2O <=> Benzo[a]pyrene-trans-11,12-dihydrodiol
KEGG reaction R09211

[Equation]
Benzo[a]pyrene-11,12-epoxide + H2O <=> Benzo[a]pyrene-trans-11,12-dihydrodiol

[Compounds]
- H2O (C00001, H2O)
- Benzo[a]pyrene-trans-11,12-dihydrodiol (C18285, C20H14O2)
- Benzo[a]pyrene-11,12-epoxide (C18286, C20H12O)

[Substrate-product pairs]
- Benzo[a]pyrene-trans-11,12-dihydrodiol / Benzo[a]pyrene-11,12-epoxide (RC01447)

[Pathways]
- Polycyclic aromatic hydrocarbon degradation (map00624)
- Microbial metabolism in diverse environments (map01120)

[Enzymes]
- (EC 3.3.2.-)

[Comment]
- epoxide hydrolase
